Peptidoglycan Induces Cyclooxygenase-2 Expression in Macrophages by Activating the Neutral Sphingomyelinase-Ceramide Pathway
Peptidoglycan Induces Cyclooxygenase-2 Expression in Macrophages by Activating the Neutral Sphingomyelinase-Ceramide Pathway. Bing-Chang Chen, et al. J Biol Chem. 2009 Jul 31;284(31):20562-20573. PMC2742821, F10

Schematic diagram illustrating the proposed signaling pathway involved in PGN-induced COX-2 expression in macrophages through two separate pathways: the Ras/Raf-1/ERK pathway to induce IKKα/β activation and the nSMase/ceramide pathway to induce MKK3/6/p38 MAPK activation cascades resulting in an increase in NF-κB transactivation, ultimately causing COX-2 expression in macrophages.
